Reaction class: C1a-C2a:*-*:C2c-C2c; C1b-C1x:O2b+*-*+C1y:C2b-C2y; C2b-C1y:*-C1x:C1b+C2c-C1x+C2c; C2b-C2y:*-C2y:C1b+C2c-C1x+C1y; C2b-C2y:*-C2y:C1b+C2c-C1x+C1y; C2c-C1y:*-*:C1a+C1b+C2b-C1a+C1x+C2y; C2c-C1y:*-*:C1a+C1b+C2b-C1a+C1x+C2y
KEGG reaction class RC02697 (atom-type changes at the reaction centre, the different atoms and the matched atoms)

[Substrate-product pairs]
trans,trans-Farnesyl diphosphate / alpha-Guaiene

[Reactions]
trans,trans-Farnesyl diphosphate <=> alpha-Guaiene + Diphosphate (R09887)
